Ptdss2, phosphatidylserine synthase 2 (Rattus norvegicus)

Lipid-related gene in the LIPID MAPS Proteome Database (LMP013104). Gene ID 293620. UniProt B2GV22.

Synonyms: PSS-2;
Map Location: 1q41
EC Number: 2.7.8.29
Catalytic Activity: L-1-phosphatidylethanolamine + L-serine = L-1- phosphatidylserine + ethanolamine.
Function: Catalyzes a base-exchange reaction in which the polar head group of phosphatidylethanolamine (PE) or phosphatidylcholine (PC) is replaced by L-serine. PTDSS2 is specific for phosphatatidylethanolamine and does not act on phosphatidylcholine (By similarity)
Pathway: Phospholipid metabolism; phosphatidylserine biosynthesis.
Similarity: Belongs to the phosphatidyl serine synthase family
Subcellular Location: Endoplasmic reticulum membrane {ECO:0000250}; Multi-pass membrane protein . Note=Highly enriched in the mitochondria-associated membrane (MAM)
KEGG pathways: Glycerophospholipid metabolism; Metabolic pathways
Reactome pathways: Glycerophospholipid biosynthesis; Metabolism; Metabolism of lipids and lipoproteins; Phospholipid metabolism; Synthesis of PS
GO function: CDP-diacylglycerol-serine O-phosphatidyltransferase activity (IEA)
GO process: phosphatidylserine biosynthetic process (IEA)
GO component: endoplasmic reticulum membrane (IEA); integral component of membrane (IEA)
Domains: Phosphatidyl serine synthase